Organism: Homo sapiens
Source: HGNC, functional category of intercellular communication
Parent category: receptor

Members (7):
- P2RX1, P2RX2, P2RX3, P2RX4, P2RX5, P2RX6, P2RX7

Category: p2x purinergic